MNXR103990: RE3633

Reaction: S-[2-carboxy-1-(1 H-imidazol-4-yl)ethyl]-L-cysteine (MNXM165124) + H2O (WATER) = S-[2-carboxy-1-(1H-imidazol-4-yl)ethyl]-3-thiolactate (MNXM169049) + NH4(+) (MNXM729302)
Mass and charge balanced.

The same reaction in each source database:
- BiGG RE3633C (RE3633): Ammonium + S-[2-carboxy-1-(1H-imidazol-4-yl)ethyl]-3-thiolactate = H2O H2O + S-[2-carboxy-1-(1 H-imidazol-4-yl)ethyl]-L-cysteine
- VMH RE3633C: Water + S-[2-carboxy-1-(1 H-imidazol-4-yl)ethyl]-L-cysteine => Ammonium + S-[2-carboxy-1-(1H-imidazol-4-yl)ethyl]-3-thiolactate
